SynGO synapse annotation of Anks1b
GO-CAM causal activity model. Organism: Rattus norvegicus.
Rationale: Authors used a polyclonal antibody against AIDA-1 generated in rabbit to study the protein distribution in vivo. This antibody identifies at least different isoforms of AIDA-1 (AIDA-1d, AIDA-1e and EB-1), being AIDA-1d and 1e found in synaptosomes and PSD fractions. Immunogold EM performed in hippocampus and more precisely in CA1 stratum radiatum shows gold particles closely associated with the PSD. Analysis of the location of those particles reveals a mean distance of 13 +/- 2 nm from the postsynaptic plasma membrane. 14/6/2017 Pim - Literal: "AIDA-1 is distributed fairly uniformly along the PSD, decreasing rapidly at its edge". Experimental description: Experiments were carried out on 13 adult male Sprague-Dawley rats ranging from 3 to 10 months old, from Charles River Laboratories (Raleigh, NC). Four were used for diaminobenzidine (DAB) staining, four were used for confocal microscopy, two were used for preembed- ding electron microscopy, and three were used for post- embedding electron microscopy.

Annotated activities:
1. activity of Anks1b [cell fractionation, electron microscopy, immunodetection assay, qualitative western immunoblotting: PMID 20575057]
   occurs in: postsynaptic density (part of glutamatergic synapse (part of hippocampal formation)) [PMID 20575057]

Gene products: Anks1b